# LMNB1 mutation
KEGG variant 4001v2, Homo sapiens
Type: Loss of function
Gene: LMNB1  lamin-B1 isoform 1

Variations:
mutations; OmimVar: 150340

Networks:
Cytoskeleton in muscle cells (nt06539)

Diseases:
Primary microcephaly (H00269)

References:
Cristofoli F et al. De Novo Variants in LMNB1 Cause Pronounced Syndromic Microcephaly and Disruption of Nuclear Envelope Integrity. Am J Hum Genet 107:753-762 (2020) doi:10.1016/j.ajhg.2020.08.015
